Subunit: CERS6
Organism: Homo sapiens

Complexes listed under this subunit:
- CERS6 x2 [PDB; PDB:8qz7, PDB:9eot, PDB:8qz6]